Caption: Multiple functions of the p21 tumor suppressor. This protein plays a crucial role in the p53 signaling pathway owing to its ability to inhibit cell cycle progression (e.g., by interacting with PCNA and cyclin/CDK complexes), influence gene expression indirectly, through interfering with DNA methyltransferase (MeTase) activity, and directly, by controlling the transcription of genes involved in senescence and mitosis, down-regulating apoptosis (e.g., through interaction with ASK-1), and positively regulating ATM and p53.
Paper: New Insights into p53 Signaling and Cancer Cell Response to DNA Damage: Implications for Cancer Therapy. Razmik Mirzayans, et al. J Biomed Biotechnol. 2012;2012:170325. PMC3403320, F2
Pathway figure: Multiple functions of the p21 tumor suppressor
